Organism: Homo sapiens
Source: CORUM
Cell line: HCT116 cells
Purification: anti tag coimmunoprecipitation
Reference: PMID 16219768

Subunits (3):
- MDM2 (MDM2 proto-oncogene): E3 ubiquitin-protein ligase Mdm2
- TP53 (tumor protein p53): Cellular tumor antigen p53
- WWOX (WW domain containing oxidoreductase): WW domain-containing oxidoreductase

Complex: MDM2-TP53-WWOX complex
UV light increases nuclear localization of WWOX, MDM2, and TP53(p53), along with their complex formation.
Functions: nucleus; response to UV
